Organism: Arabidopsis thaliana
Source: AraCyc PMN 17

Reactions in order:
1. 3 (E)-4-coumaroyl-CoA + spermidine => 3 H+ + tricoumaroyl spermidine + 3 coenzyme A (EC 2.3.1)
   enzyme: spermidine:4-coumaroyl-CoA N-acyltransferase, encoded by AT2G19070; evidence: PMID 19077165. Note: At2G19070 was expressed in E. coli, purified and analyzed for enzyme activity [PMID 19077165]. The recombinant enzyme was shown to specifically acylate spermidine. Neither putrescine nor spermine were effectively acylated. Several hydroxycinnamoyl-CoAs were found to be effective acyl donors. Among them, feruloyl-CoA appeared to be the most preferred donor, followed by caffeoyl-CoA, coumaroyl-CoA and cinnamoyl-CoA. Sinapoyl-CoA was a poor acyl donor and hydroxyferuloyl-CoA was not accepted by the enzyme. At2G19070 is specifically expressed in the anther tapetum cell layers. It is transcriptionally regulated by MS1 (male sterile 1). Mutations in At2G19070 had an impact on pollen grain autofluorescence and pollen wall development [PMID 19077165].
2. tricoumaroyl spermidine + a reduced [NADPH-hemoprotein reductase] + dioxygen => tricaffeoyl spermidine + an oxidized [NADPH-hemoprotein reductase] + H2O (EC 1.14.14)
   enzyme: tricoumaroyl spermidine hydroxylase, encoded by AT1G74540; evidence: PMID 19762055. Note: Metabolite profiles were compared between a T-DNA insertion knock-out line of CYP98A8 and the wild type plants [PMID 19762055]. In the mutant, the production of trihydroxyferuloyl spermidine and dihydroxyferuloylsinapoyl spermidine was replaced by triferuloyl spermidine, which suggested CYP98A8 functions in the hydroxylation of triferuloyl spermidine. Similarly, increased accumulation of tricoumaroyl spermidine was found in the mutant, indicating that CYP98A8 is also involved in the hydroxylation step of tricoumaroyl spermidine.
   enzyme: tricoumaroylspermidine meta-hydroxylase, encoded by CYP98A9 (AT1G74550); evidence: PMID 19779199. Note: CYP98A9 is a member of the cytochrome p450 family of enzymes. Several lines of evidence including analysis of mutant plants with reduced and elevated levels of CYP98A9 and characterization of the recombinant CYP98A9 enzyme suggest that this enzyme catalyzes the meta attachment of hydroxyl residues to any of the phenolic rings of tricoumaroyl spermidine [PMID 19779199]. Interestingly, although the reaction catalyzed by this enzyme is depicted as a single step, there is evidence that CYP98A9 releases a mono- and a di-hydroxylated intermediate that can be subject to methylation [PMID 19779199]. CYP98A9 participates in the formation of N1,N5-di(hydroxyferuloyol)- N10-sinapoylspermidine, an important constituent of pollen. This gene appears to be expressed in young flower buds and inflorescence tips with notably high levels of expression in the tapetum and pollen. It is also expressed in root tips [PMID 19779199].
3. 3 (E)-caffeoyl-CoA + spermidine => 3 H+ + 3 coenzyme A + tricaffeoyl spermidine (EC 2.3.1)
   enzyme: spermidine:caffeoyl-CoA N-acyltransferase, encoded by AT2G19070; evidence: PMID 19077165. Note: At2G19070 was expressed in E. coli, purified and analyzed for enzyme activity [PMID 19077165]. The recombinant enzyme was shown to specifically acylate spermidine. Neither putrescine nor spermine were effectively acylated. Several hydroxycinnamoyl-CoAs were found to be effective acyl donors. Among them, feruloyl-CoA appeared to be the most preferred donor, followed by caffeoyl-CoA, coumaroyl-CoA and cinnamoyl-CoA. Sinapoyl-CoA was a poor acyl donor and hydroxyferuloyl-CoA was not accepted by the enzyme. At2G19070 is specifically expressed in the anther tapetum cell layers. It is transcriptionally regulated by MS1 (male sterile 1). Mutations in At2G19070 had an impact on pollen grain autofluorescence and pollen wall development [PMID 19077165].
4. 3 S-adenosyl-L-methionine + tricaffeoyl spermidine => 3 H+ + triferuloyl spermidine + 3 S-adenosyl-L-homocysteine (EC 2.1.1)
   enzyme: tricaffeoyl spermidine O-methyltransferase, encoded by AT1G67990; evidence: PMID 19077165. Note: At1G67990 was expressed in E. coli, purified and analyzed for enzyme activity [PMID 19077165]. The recombinant enzyme was found to catalyze the methylation of caffeoyl-CoA, trihydroxyferuloyl spermidine and tricaffeoyl spermidine. Mono- and di-methylated intermediates were identified, in addition to the tri-methylated products. It is noteworthy that although in vitro enzyme assays detected At1G67990 activity with tricaffeoyl spermidine, there may be other unknown methyltransferases involved in the O-methylation of tricaffeoyl spermidine in vivo. This was indicated in At1G67990 RNAi silenced mutants, where trihydroxyferuloyl spermidine was increasingly accumulated, but no accumulation of tricaffeoyl spermidine was found [PMID 19077165].
   follows step 2
5. 3 feruloyl-CoA + spermidine => 3 H+ + 3 coenzyme A + triferuloyl spermidine (EC 2.3.1)
   enzyme: spermidine:feruloyl-CoA N-acyltransferase, encoded by AT2G19070; evidence: PMID 19077165. Note: At2G19070 was expressed in E. coli, purified and analyzed for enzyme activity [PMID 19077165]. The recombinant enzyme was shown to specifically acylate spermidine. Neither putrescine nor spermine were effectively acylated. Several hydroxycinnamoyl-CoAs were found to be effective acyl donors. Among them, feruloyl-CoA appeared to be the most preferred donor, followed by caffeoyl-CoA, coumaroyl-CoA and cinnamoyl-CoA. Sinapoyl-CoA was a poor acyl donor and hydroxyferuloyl-CoA was not accepted by the enzyme. At2G19070 is specifically expressed in the anther tapetum cell layers. It is transcriptionally regulated by MS1 (male sterile 1). Mutations in At2G19070 had an impact on pollen grain autofluorescence and pollen wall development [PMID 19077165].
6. triferuloyl spermidine + dioxygen + a reduced [NADPH-hemoprotein reductase] => trihydroxyferuloyl spermidine + H2O + an oxidized [NADPH-hemoprotein reductase] (EC 1.14.14)
   enzyme: triferuloyl spermidine hydroxylase, encoded by AT1G74540; evidence: PMID 19762055. Note: Metabolite profiles were compared between a T-DNA insertion knock-out line of CYP98A8 and the wild type plants [PMID 19762055]. In the mutant, the production of trihydroxyferuloyl spermidine and dihydroxyferuloylsinapoyl spermidine was replaced by triferuloyl spermidine, which suggested CYP98A8 functions in the hydroxylation of triferuloyl spermidine. Similarly, increased accumulation of tricoumaroyl spermidine was found in the mutant, indicating that CYP98A8 is also involved in the hydroxylation step of tricoumaroyl spermidine.
   follows step 4
7. S-adenosyl-L-methionine + trihydroxyferuloyl spermidine => H+ + dihydroxyferuloyl-sinapoyl spermidine + S-adenosyl-L-homocysteine (EC 2.1.1)
   enzyme: trihydroxyferuloyl spermidine O-methyltransferase, encoded by AT1G67990; evidence: PMID 19077165. Note: At1G67990 was expressed in E. coli, purified and analyzed for enzyme activity [PMID 19077165]. The recombinant enzyme was found to catalyze the methylation of caffeoyl-CoA, trihydroxyferuloyl spermidine and tricaffeoyl spermidine. Mono- and di-methylated intermediates were identified, in addition to the tri-methylated products. It is noteworthy that although in vitro enzyme assays detected At1G67990 activity with tricaffeoyl spermidine, there may be other unknown methyltransferases involved in the O-methylation of tricaffeoyl spermidine in vivo. This was indicated in At1G67990 RNAi silenced mutants, where trihydroxyferuloyl spermidine was increasingly accumulated, but no accumulation of tricaffeoyl spermidine was found [PMID 19077165].

Genes (6): SHT, CYP98A8, CYP98A9, TSM1, CCOAMT, AT1G24735

Pathway name: spermidine hydroxycinnamic acid conjugates biosynthesis

Identifier: PWY-6442
Pathway class: Nitrogen-Containing Secondary Compound Biosynthesis
References: PMID 19077165, 19762055

Summary:
Supporting evidence for this pathway in Arabidopsis thaliana col: This pathway is on the list of Accept-If-Predicted Pathways (AIPP) generated for the COMET project, which includes pathways that are present widely throughout the plant kingdom. The AIPP list contains pathways that are automatically accepted if they are predicted for any plant species database. However, AIPP pathways are not automatically imported into databases if they are not predicted by the Pathologic program. Summary from MetaCyc: Polyamine hydroxycinnamic acid conjugates (polyamine phenylpropanoid conjugates) belong to the larger group of hydroxycinnamic acid amides. Polyamine conjugates have been identified in flowers of many plant species. Their exact role has not been proved. They may offer pollen grains protection against environmental stresses such as UV irradiation as well as pathogen attack. The accumulation of polyamine conjugates in pollen has also been associated with fertility. Dihydroxyferuloyl-sinapoyl spermidine is the predominant polyamine conjugate found in Arabidopsis flowers buds [PMID 19077165]. The biosynthetic pathway leading to this spermidine conjugate has only been proposed recently. Biochemical and genetic data demonstrated the involvement of a spermidine hydroxycinnamoyl transferase (SHT), an O-methyltransferase (TSM1), and a cytochrome P450 monooxygenase (CYP98A8). Similar gene expression profiles were found for SHT, TSM1 and CYP98A8.
